Organism: Cereibacter sphaeroides (strain ATCC 17023 / DSM 158 / JCM 6121 / CCUG 31486 / LMG 2827 / NBRC 12203 / NCIMB 8253 / ATH 2.4.1.) (Rhodobacter sphaeroides)

Member: Glucans biosynthesis protein G, gene opgG (RHOS4_17320), UniProt Q9FA54
  Location: Periplasm
  Function: Involved in the biosynthesis of osmoregulated periplasmic glucans (OPGs).
Member: Glucans biosynthesis glucosyltransferase H, gene opgH (RHOS4_17340), UniProt Q9FA52, EC 2.4.1.-
  Location: Cell inner membrane; Multi-pass membrane protein
  Function: Involved in the biosynthesis of osmoregulated periplasmic glucans (OPGs).

Pathway: osmoregulated periplasmic glucan (OPG) biosynthesis (glycan metabolism) in Cereibacter sphaeroides (strain ATCC 17023 / DSM 158 / JCM 6121 / CCUG 31486 / LMG 2827 / NBRC 12203 / NCIMB 8253 / ATH 2.4.1.) (Rhodobacter sphaeroides).
